BICRAL: pathway-derived functional interactions
Reactome functional interaction network. Organism: Homo sapiens.

- BICRAL is functionally linked, without direction, to [same complex, shared input] ACTB, ACTL6A, BCL7A, BCL7B, BCL7C, BRD9, SMARCA2, SMARCA4, SMARCC1, SMARCC2, SMARCD1, SMARCD2, SMARCD3, SS18, SS18L1.